Lepr (MGI:MGI:104993)
GO-CAM causal activity model. Organism: Mus musculus.

Annotated activities:
- Lepr acts causally upstream of or within cholesterol metabolic process [genetic interaction: PMID 15995171]
- Lepr acts causally upstream of or within negative regulation of hydrolase activity [genetic interaction: PMID 15995171]
- Lepr acts causally upstream of or within glycogen metabolic process [genetic interaction: PMID 28973665]
- Lepr acts causally upstream of or within negative regulation of gluconeogenesis [mutant phenotype: PMID 24051374]
- Lepr acts causally upstream of or within signal transduction [author statement supported by traceable reference: PMID 9102398]
- Lepr acts causally upstream of or within glial cell proliferation [genetic interaction: PMID 28973665]
- Lepr acts causally upstream of or within regulation of metabolic process [author statement supported by traceable reference: PMID 9102398]
- Lepr has protein binding; input Bbs1 [physical interaction: PMID 19150989]
- Lepr has transmembrane signaling receptor activity [author statement supported by traceable reference: PMID 9102398]
Other statements:
- Lepr (located in plasma membrane) [author statement supported by traceable reference: PMID 9102398]
- Lepr (part of signaling receptor complex) [sequence orthology: PMID 23382219]